Organisms with evidence: not recorded in this copy
Source: MetaCyc
The source copy stores no step order; order and directions below are inferred from shared metabolites.

Steps:
1. (2S)-3-sulfopropanediol => 3-sulfopropanal + H2O (EC 4.2.1.177)
   enzyme: (2S)-3-sulfopropanediol dehydratase, gene not recorded
2. 3-sulfopropanal + NADH + H+ <=> 3-hydroxypropane-1-sulfonate + NAD+ (EC 1.1.1.M66)
   enzyme: 3-sulfopropanal reductase, gene not recorded

The pathway described above is: 3-sulfopropanediol degradation II

Identifier: PWY-8214
Synonyms: DHPS degradation II,2,3-dihydroxypropane-1-sulfonate degradation II
Pathway class: 3-Sulfopropanediol Degradation
Expected taxonomic range: Bacteria
